4-(4-cyclohexyl-2-methyloxazol-5-yl)-2-fluorobenzenesulfonamide
Rattus norvegicus, Comparative Toxicogenomics Database, MeSH C110453

4-(4-cyclohexyl-2-methyloxazol-5-yl)-2-fluorobenzenesulfonamide results in decreased activity of protein:
- Ptgs2 (PMID 20434301)

Interactions in context:
- 4-(4-cyclohexyl-2-methyloxazol-5-yl)-2-fluorobenzenesulfonamide inhibits the reaction [Thioacetamide results in increased expression of ACTA2 protein] (PMID 12891558)
